Complex: Mitotic spindle assembly checkpoint Mad1 complex
Organism: Mus musculus
Complex Portal accession: CPX-84
Assembly: Homodimer

Stimulates assembly of the mitotic checkpoint complex. which prevents premature chromosome segregation until all kinetochores have obtained connections to spindle microtubules.

Properties: molecular mass: approximately 35kDa

Gene Ontology: mitotic spindle assembly checkpoint (GO:0007094); kinetochore binding (GO:0043515); MAD1 complex (GO:1990706)

Components:
Mad1l1 (Mitotic spindle assembly checkpoint protein MAD1, UniProt Q9WTX8), 2 copies

Evidence: biological system reconstruction evidence based on orthology evidence used in manual assertion (ECO:0005544)
References: PMID 22898774